Curated chemical-gene interactions, Comparative Toxicogenomics Database
Organism: Chrysemys picta

Interactions in context:
- the compound inhibits the reaction [[6-fluorotestosterone co-treated with Norgestrel] binds to and results in increased activity of AR protein] (PMID 33049310)
- the compound binds to and results in increased activity of ESR1 protein (PMID 33049310)
- the compound binds to and results in increased activity of THRA protein (PMID 33049310)

Compound: 4,4'-dichlorodiphenyl sulfone (MeSH C034224)
